Organism: Mus musculus

Ligands in cell-cell communication lists:
1. Calcium: listed by MEBOCOST; metabolite channel
2. [this receptor] (Gap junction alpha-8 protein): listed by NeuronChatDB; Gap-junction-protein

Receptor: Gja8
Protein name: Gap junction alpha-8 protein